L-histidine biosynthesis in Yersinia pestis bv. Antiqua (strain Antiqua)

Class: Amino-acid biosynthesis

Sub-pathway: L-histidine from 5-phospho-alpha-D-ribose 1-diphosphate
Step 1 of 9: ATP phosphoribosyltransferase, gene hisG (YPA_0845), UniProt Q1C9Q9, EC 2.4.2.17
  1-(5-phospho-beta-D-ribosyl)-ATP + diphosphate = 5-phospho-alpha-D-ribose 1-diphosphate + ATP [RHEA:18473]
  Cofactors: Mg(2+)
  Regulation: Feedback inhibited by histidine.
  Location: Cytoplasm
  Function: Catalyzes the condensation of ATP and 5-phosphoribose 1-diphosphate to form N'-(5'-phosphoribosyl)-ATP (PR-ATP). Has a crucial role in the pathway because the rate of histidine biosynthesis seems to be controlled primarily by regulation of HisG enzymatic activity.
  Evidence for the pathway: by sequence model
Step 4 of 9: 1-(5-phosphoribosyl)-5-[(5-phosphoribosylamino)methylideneamino] imidazole-4-carboxamide isomerase, gene hisA (YPA_0839), UniProt Q1C9R5, EC 5.3.1.16
  1-(5-phospho-beta-D-ribosyl)-5-[(5-phospho-beta-D-ribosylamino)methylideneamino]imidazole-4-carboxamide = 5-[(5-phospho-1-deoxy-D-ribulos-1-ylimino)methylamino]-1-(5-phospho-beta-D-ribosyl)imidazole-4-carboxamide [RHEA:15469]
  Location: Cytoplasm
  Evidence for the pathway: by sequence model
Step 5 of 9: Imidazole glycerol phosphate synthase subunit HisF, gene hisF (YPA_0838), UniProt Q1C9R6, EC 4.3.2.10
  5-[(5-phospho-1-deoxy-D-ribulos-1-ylimino)methylamino]-1-(5-phospho-beta-D-ribosyl)imidazole-4-carboxamide + L-glutamine = D-erythro-1-(imidazol-4-yl)glycerol 3-phosphate + 5-amino-1-(5-phospho-beta-D-ribosyl)imidazole-4-carboxamide + L-glutamate + H(+) [RHEA:24793]
  Location: Cytoplasm
  Function: IGPS catalyzes the conversion of PRFAR and glutamine to IGP, AICAR and glutamate. The HisF subunit catalyzes the cyclization activity that produces IGP and AICAR from PRFAR using the ammonia provided by the HisH subunit.
  Evidence for the pathway: by sequence model
Step 7 of 9: Histidinol-phosphate aminotransferase, gene hisC (YPA_0843), UniProt Q1C9R1, EC 2.6.1.9
  L-histidinol phosphate + 2-oxoglutarate = 3-(imidazol-4-yl)-2-oxopropyl phosphate + L-glutamate [RHEA:23744]
  Cofactors: pyridoxal 5'-phosphate
  Evidence for the pathway: by sequence model
